Ortholog: F-BAR domain only protein
KEGG ortholog K20042
Symbol: FCHO

## Diseases
Disorders of adaptive immunity (H02526)

## Functional classification
KEGG Orthology (KO) > Brite Hierarchies > Protein families: genetic information processing > Membrane trafficking
Membrane trafficking > Endocytosis > Clathrin-mediated endocytosis > Other core components
Membrane trafficking > Endocytosis > Bin/Amphiphysin/Rvs (BAR) family proteins > F-BAR proteins

## Genes in model organisms
Homo sapiens (human): FCHO2, FCHO1
Mus musculus (house mouse): Fcho2, Fcho1
Drosophila melanogaster (fruit fly): CG8176
Caenorhabditis elegans (nematode): fcho-1
Saccharomyces cerevisiae (budding yeast): SYP1
Rattus norvegicus (rat): Fcho1, Fcho2
Danio rerio (zebrafish): fcho1, fcho2
Schizosaccharomyces pombe (fission yeast): syp1

## References
Henne WM et al. FCHo proteins are nucleators of clathrin-mediated endocytosis. Science 328:1281-4 (2010) doi:10.1126/science.1188462
